Organism: Homo sapiens
Source: scConnect, family

Members (9):
1. CNTFR, IL11RA, IL27RA, IL31RA, IL6R, IL6ST, LEPR, LIFR, OSMR

Category: IL-6 receptor family